Ortholog: methyl-CpG-binding domain protein 6
KEGG ortholog K26585
Symbol: MBD6

[Pathways]
* Polycomb repressive complex (map03083)

[Functional classification]
* KEGG Orthology (KO) > Brite Hierarchies > Protein families: genetic information processing > Chromosome and associated proteins
* Chromosome and associated proteins > Eukaryotic type > Histone modification proteins > Polycomb repressive complex (PRC) and associated proteins > PR-DUB complex

[Genes in model organisms]
* Homo sapiens (human): MBD6
* Mus musculus (house mouse): Mbd6
* Rattus norvegicus (rat): Mbd6

[References]
* Laget S et al. The human proteins MBD5 and MBD6 associate with heterochromatin but they do not bind methylated DNA. PLoS One 5:e11982 (2010) doi:10.1371/journal.pone.0011982
